17-(4-hydroxyphenyl)heptadecanoyl-5'-AMP + holo-[(phenol)carboxyphthiodiolenone synthase] = 17-(4-hydroxyphenyl)heptadecanoyl-[(phenol)carboxyphthiodiolenone synthase] + AMP + H(+)
Rhea reaction RHEA:55724

Left side:
- 17-(4-hydroxyphenyl)heptadecanoyl-5'-AMP [17-(4-hydroxyphenyl)heptadecanoyl-AMP(1−)]: CHEBI:91234; formula C33H49N5O9P, charge -1; SMILES Nc1ncnc2c1ncn2[C@@H]1O[C@H](COP(=O)([O-])OC(=O)CCCCCCCCCCCCCCCCc2ccc(O)cc2)[C@@H](O)[C@H]1O
- holo-[(phenol)carboxyphthiodiolenone synthase]: GENERIC:14271; reactive part O-(pantetheine-4'-phosphoryl)-L-serine residue (CHEBI:64479)
Right side:
- 17-(4-hydroxyphenyl)heptadecanoyl-[(phenol)carboxyphthiodiolenone synthase]: GENERIC:14272; reactive part O-(S-17-(4-hydroxyphenyl)-heptadecanoylpantetheine-4'-phosphoryl)serine residue (CHEBI:133300)
- AMP [adenosine 5'-monophosphate(2−)]: CHEBI:456215; formula C10H12N5O7P, charge -2; SMILES Nc1ncnc2c1ncn2[C@@H]1O[C@H](COP(=O)([O-])[O-])[C@@H](O)[C@H]1O
- H(+) [hydron]: CHEBI:15378; formula H, charge 1; SMILES [H+]
Reaction SMILES (left to right): NC1=NC=NC2=C1/N=C\N2[C@@H]1O[C@H](COP(=O)([O-])OC(=O)CCCCCCCCCCCCCCCCC2=CC=C(O)C=C2)[C@@H](O)[C@H]1O.*N[C@@H](COP(=O)([O-])OCC(C)(C)[C@@H](O)C(=O)NCCC(=O)NCCS)C(*)=O>>*N[C@@H](COP(=O)([O-])OCC(C)(C)[C@@H](O)C(=O)NCCC(=O)NCCSC(=O)CCCCCCCCCCCCCCCCC1=CC=C(O)C=C1)C(*)=O.NC1=NC=NC2=C1N=CN2[C@@H]1O[C@H](COP(=O)([O-])[O-])[C@@H](O)[C@H]1O.[H+]
Status: approved, chemically balanced.
Cross-references: MetaCyc RXN-18538; KEGG R11923
Comment: RHEA:55724 part of RHEA:55720

Literature: PMID:25561717, PMID:20553505
